CDKN2A
Type: protein
Organism: Homo sapiens
Identifier: Q8N726
Protein name: Tumor suppressor ARF

Targets:
CDKN2A stabilizes TP53 (indirect). PMID 12091906
CDKN2A destabilizes NPM1 by binding. PMID 14636574
CDKN2A up-regulates the activity of ATR by phosphorylation. PMID 15775976
CDKN2A down-regulates the activity of MDM2 by relocalization. PMID 23416275